Pathway figure: Primary Immunodeficiencies and Inflammatory Disease: A Growing Genetic Intersection
Paper: Primary Immunodeficiencies and Inflammatory Disease: A Growing Genetic Intersection. Nassima Fodil, et al. Trends Immunol. ;37(2):126-140. PMC4738049, Figure 2
Automatic matches of the figure's words to Homo sapiens gene names (unchecked): IFNAR2, IL21R, JAK3, TYK2, JAK2, RAG2

Caption: Components of cytokine signalling pathways and associated transcriptional responses affected in PIDs and detected as genetic risk loci for common inflammatory diseases (red lettering). Upon binding of type I IFNs to their receptor (IFNAR), the canonical signal transducer (JAK1/TYK2), and activator of transcription 1 (STAT1)–STAT2–IFN-regulatory factor 9 (IRF9) signalling complex binds to IFN-stimulated response elements leading to induction of a large number of IFN-stimulated antiviral genes such as OAS and MX1. Binding of Type II IFNs can also signal through STAT1 homodimers, inducing antimicrobial responses. The engagement of different interleukin receptors (IL-2R, IL-7R, IL-10R, IL-12R, IL-21R) induces the transcription of target genes through several signalling pathways, including the Janus kinase (JAK)–signal transducer and activator of transcription (STAT) pathway, all of which induce several immune gene responses.
